Organism: Psychromonas ingrahamii (strain DSM 17664 / CCUG 51855 / 37)

Sub-pathway: glycine from L-serine
Step 1 of 1: Serine hydroxymethyltransferase, gene glyA (Ping_1438), UniProt A1SUU0, EC 2.1.2.1
  (6R)-5,10-methylene-5,6,7,8-tetrahydrofolate + glycine + H2O = (6S)-5,6,7,8-tetrahydrofolate + L-serine [RHEA:15481]
  Cofactors: pyridoxal 5'-phosphate
  Location: Cytoplasm
  Evidence for the pathway: by sequence model

Pathway: glycine biosynthesis (amino-acid biosynthesis) in Psychromonas ingrahamii (strain DSM 17664 / CCUG 51855 / 37).
